Organisms with evidence: Rhodococcus sp. SQ1, Mycobacterium tuberculosis H37Rv, Comamonas testosteroni, Rhodococcus rhodochrous, Rhodococcus jostii RHA1, Saccharomyces cerevisiae, Rhodococcus equi 103S, Salmonella enterica subsp. enterica serovar Typhimurium str. LT2
Source: MetaCyc
The source copy stores no step order; order and directions below are inferred from shared metabolites.

Reactions in order:
1. androst-4-ene-3,17-dione + an oxidized unknown electron carrier => androsta-1,4-diene-3,17-dione + a reduced unknown electron carrier (EC 1.3.99.4)
   enzyme: androst-4-en-3,17-dione Δ1-dehydrogenase [Rhodococcus sp. SQ1], encoded by kstD1 (Q9RA02)
   enzyme: androst-4-en-3,17-dione 1-dehydrogenase [Mycobacterium tuberculosis], encoded by kstD (Rv3537); activated by 17-β-hydroxy-5-α-androstan-3-one
   enzyme: androst-4-en-3,17-dione 1-dehydrogenase [Comamonas testosteroni], encoded by tesH (Q7WSH6)
2. androsta-1,4-diene-3,17-dione + oxygen + 2 reduced ferredoxin [iron-sulfur] cluster + 2 H+ => 9α-hydroxyandrosta-1,4-diene-3,17-dione + 2 oxidized ferredoxin [iron-sulfur] cluster + H2O (EC 1.14.15.30)
   enzyme: 1,4-androstadiene-3,17-dione 9α-hydroxylase [Mycobacterium tuberculosis], encoded by kshA (Rv3526); cofactors: a [2Fe-2S] iron-sulfur cluster, a Rieske [2Fe-2S] iron-sulfur cluster, FAD, Fe2+
   enzyme: androsta-1,4-diene-3,17-dione 9α-hydroxylase [Rhodococcus rhodochrous], encoded by kshA (B6V6V5); cofactors: a [2Fe-2S] iron-sulfur cluster, a Rieske [2Fe-2S] iron-sulfur cluster, FAD, Fe2+; inhibited by Zn2+, o-phenanthroline
   enzyme: 3-ketosteroid 9α-hydroxylase [Comamonas testosteroni], encoded by ORF17 (Q7WSH4)
3. 9α-hydroxyandrosta-1,4-diene-3,17-dione => 3-hydroxy-9,10-secoandrosta-1,3,5(10)-triene-9,17-dione (spontaneous)
4. 3-hydroxy-9,10-secoandrosta-1,3,5(10)-triene-9,17-dione + oxygen + FMNH2 => H+ + 3,4-dihydroxy-9,10-secoandrosta-1,3,5(10)-triene-9,17-dione + H2O + FMN (EC 1.14.14.12)
   enzyme: 3-hydroxy-9,10-seconandrost-1,3,5(10)-triene-9,17-dione 4-monooxygenase [Rhodococcus jostii], encoded by hsaA (RHA1_ro04539)
   enzyme: 3-hydroxy-9,10-seconandrost-1,3,5(10)-triene-9,17-dione 4-monooxygenase [Mycobacterium tuberculosis], encoded by hsaA (Rv3570c)
5. 3,4-dihydroxy-9,10-secoandrosta-1,3,5(10)-triene-9,17-dione + oxygen => H+ + (1E,2Z)-3-hydroxy-5,9,17-trioxo-4,5:9,10-disecoandrosta-1 (10),2-dien-4-oate (EC 1.13.11.25)
   enzyme: 3,4-dihydroxy-9,10-secoandrosta-1,3,5(10)-triene-9,17-dione 4,5-dioxygenase [Mycobacterium tuberculosis], encoded by hsaC (Rv3568c); cofactors: Fe2+
   enzyme: 3,4-dihydroxy-9,10-secoandrosta-1,3,5(10)-triene-9,17-dione 4,5-dioxygenase [Comamonas testosteroni], encoded by tesB (Q9FAE3)
   enzyme: 3,4-dihydroxy-9,10-secoandrosta-1,3,5(10)-triene-9,17-dione 4,5-dioxygenase [Rhodococcus jostii], encoded by hsaC (RHA1_ro04541)
6. (1E,2Z)-3-hydroxy-5,9,17-trioxo-4,5:9,10-disecoandrosta-1 (10),2-dien-4-oate + H2O => 3-[(3aS,4S,7aS)-7a-methyl-1,5-dioxo-octahydro-1H-inden-4-yl]propanoate + (2Z,4Z)-2-hydroxyhexa-2,4-dienoate + H+ (EC 3.7.1.17)
   enzyme: 4,5-9,10-diseco-3-hydroxy-5,9,17-trioxoandrosta-1(10),2-diene-4-oate hydrolase [Comamonas testosteroni], encoded by tesD (Q83VZ6)
   enzyme: 4,5-9,10-diseco-3-hydroxy-5,9,17-trioxoandrosta-1(10),2-diene-4-oate hydrolase [Rhodococcus jostii], encoded by hsaD (RHA1_ro04540)
   enzyme: 4,5-9,10-diseco-3-hydroxy-5,9,17-trioxoandrosta-1(10),2-diene-4-oate hydrolase [Mycobacterium tuberculosis], encoded by hsaD (Rv3569c)
7. 3-[(3aS,4S,7aS)-7a-methyl-1,5-dioxo-octahydro-1H-inden-4-yl]propanoate + ATP + coenzyme A => 3-[(3aS,4S,7aS)-7a-methyl-1,5-dioxo-octahydro-1H-inden-4-yl]propanoyl-CoA + AMP + diphosphate (EC 6.2.1.41)
   enzyme: acyl-CoA synthetase [Saccharomyces cerevisiae], encoded by FAA2 (YER015W); located in peroxisomal membrane
   enzyme: 3-[(3aS,4S,7aS)-7a-methyl-1,5-dioxo-octahydro-1H-inden-4-yl]propanoyl:CoA ligase [Rhodococcus jostii], encoded by fadD3 (RHA1_ro04595)
   enzyme: 3-[(3aS,4S,7aS)-7a-methyl-1,5-dioxo-octahydro-1H-inden-4-yl]propanoyl:CoA ligase [Mycobacterium tuberculosis], encoded by fadD3 (Rv3561)
8. 3-[(3aS,4S,7aS)-7a-methyl-1,5-dioxo-octahydro-1H-inden-4-yl]propanoyl-CoA + NADPH + H+ <=> 5-hydroxy-3-[(3aS,4S,5R,7aS)-7a-methyl-1,5-dioxo-octahydro-1H-inden-4-yl]propanoyl-CoA + NADP+ (EC 1.1.1.145)
   enzyme: 3-[(3aS,4S,7aS)-7a-methyl-1,5-dioxo-octahydro-1H-inden-4-yl]propanoyl-CoA reductase [Mycobacterium tuberculosis], encoded by ipdF (Rv3559c); located in cytosol
9. 5-hydroxy-3-[(3aS,4S,5R,7aS)-7a-methyl-1,5-dioxo-octahydro-1H-inden-4-yl]propanoyl-CoA + an oxidized unknown electron carrier => (2E)-3-[(3aS,4S,5R,7aS)-5-hydroxy-7a-methyl-1-oxo-octahydro-1H-inden-4-yl]prop-2-enoyl-CoA + a reduced unknown electron carrier (EC 1.3.99.-)
   enzyme: 5-hydroxy-3-[(3aS,4S,5R,7aS)-7a-methyl-1,5-dioxo-octahydro-1H-inden-4-yl]propanoyl-CoA dehydrogenase [Rhodococcus equi], encoded by fadE30 (E4WD16)
   enzyme: 5-hydroxy-3-[(3aS,4S,5R,7aS)-7a-methyl-1,5-dioxo-octahydro-1H-inden-4-yl]propanoyl-CoA dehydrogenase [Mycobacterium tuberculosis], encoded by fadE30 (Rv3560c)
10. (2E)-3-[(3aS,4S,5R,7aS)-5-hydroxy-7a-methyl-1-oxo-octahydro-1H-inden-4-yl]prop-2-enoyl-CoA + H2O => 3-[(3aS,4S,5R,7aS)-5-hydroxy-7a-methyl-1-oxo-octahydro-1H-inden-4-yl]-3-hydroxypropanoyl-CoA (EC 4.2.1.-)
   enzyme: (2E)-3-[(3aS,4S,5R,7aS)-5-hydroxy-7a-methyl-1-oxo-octahydro-1H-inden-4-yl]prop-2-enoate hydratase, gene not recorded
11. 3-[(3aS,4S,5R,7aS)-5-hydroxy-7a-methyl-1-oxo-octahydro-1H-inden-4-yl]-3-hydroxypropanoyl-CoA + NAD+ => 3-[(3aS,4S,5R,7aS)-5-hydroxy-7a-methyl-1-oxo-octahydro-1H-inden-4-yl]-3-oxopropanoyl-CoA + NADH + H+ (EC 1.1.1.35)
   enzyme: 3-[(3aS,4S,5R,7aS)-5-hydroxy-7a-methyl-1-oxo-octahydro-1H-inden-4-yl]-3-hydroxypropanoate dehydrogenase, gene not recorded
12. 3-[(3aS,4S,5R,7aS)-5-hydroxy-7a-methyl-1-oxo-octahydro-1H-inden-4-yl]-3-oxopropanoyl-CoA + coenzyme A => 3-[(3aS,4S,5R,7aS)-5-hydroxy-7a-methyl-1-oxo-octahydro-1H-indene-4-carboxyl-CoA + acetyl-CoA (EC 2.3.1.16)
   enzyme: 3-[(3aS,4S,5R,7aS)-5-hydroxy-7a-methyl-1-oxo-octahydro-1H-inden-4-yl]-3-oxopropanoyl-CoA hydrolase, gene not recorded
13. 3-[(3aS,4S,5R,7aS)-5-hydroxy-7a-methyl-1-oxo-octahydro-1H-indene-4-carboxyl-CoA + NAD+ => (5R,7aS)-5-hydroxy-7a-methyl-1-oxo-3,5,6,7-tetrahydro-2H-indene-4-carboxyl-CoA + NADH + H+ (EC 1.3.1.-)
   enzyme: 3-[(3aS,4S,5R,7aS)-5-hydroxy-7a-methyl-1-oxo-octahydro-1H-indene-4-carboxyl-CoA dehydrogenase [Mycobacterium tuberculosis], encoded by ipdC (Rv3553); located in cytosol, inner membrane (sensu Actinobacteria)
14. (5R,7aS)-5-hydroxy-7a-methyl-1-oxo-3,5,6,7-tetrahydro-2H-indene-4-carboxyl-CoA + NAD+ => (5R,7aS)-7a-methyl-1,5-dioxo-3,5,6,7-tetrahydro-2H-indene-4-carboxyl-CoA + NADH + H+ (EC 1.1.1.-)
   enzyme: 5-hydroxy-7a-methyl-1-oxo-3,5,6,7-tetrahydro-2H-indene-4-carboxyl-CoA dehydrogenase [Mycobacterium tuberculosis], encoded by ipdF (Rv3559c); located in cytosol
15. (5R,7aS)-7a-methyl-1,5-dioxo-3,5,6,7-tetrahydro-2H-indene-4-carboxyl-CoA + H2O => (3R)-2-(2-carboxyethyl)-3-methyl-6-oxocyclohex-1-ene-1-carboxyl-CoA + H+ (EC 4.1.99.-)
   enzyme: (5R,7aS)-7a-methyl-1,5-dioxo-3,5,6,7-tetrahydro-2H-indene-4-carboxyl-CoA hydrolase [Mycobacterium tuberculosis], encoded by echA20 (Rv3550); located in cytosol
16. (3R)-2-(2-carboxyethyl)-3-methyl-6-oxocyclohex-1-ene-1-carboxyl-CoA + H2O => 9-carboxy-6-methyl-3,7-dioxononanoyl-CoA (EC 4.1.99.-)
   enzyme: (3R)-2-(2-carboxyethyl)-3-methyl-6-oxocyclohex-1-ene-1-carboxyl-CoA hydrolase [Mycobacterium tuberculosis], encoded by ipdB (Rv3552) + ipdA (Rv3551)
17. 9-carboxy-6-methyl-3,7-dioxononanoyl-CoA + coenzyme A => 7-carboxy-4-methyl-5-oxoheptanoyl-CoA + acetyl-CoA (EC 2.3.1.16)
   enzyme: 9-carboxy-5-methyl-4,8-dioxononanoyl-CoA thiolase [Mycobacterium tuberculosis], encoded by fadA6 (Rv3556c); located in cytosol
18. 7-carboxy-4-methyl-5-oxoheptanoyl-CoA + an oxidized electron-transfer flavoprotein + H+ => (2E)-7-carboxy-4-methyl-5-oxohept-2-enoyl-CoA + a reduced electron-transfer flavoprotein (EC 1.3.8.-)
   enzyme: 7-carboxy-5-methyl-4-oxoheptanoyl-CoA dehydrogenase [Mycobacterium tuberculosis], encoded by fadE32 (P96845); located in cytosol
19. (2E)-7-carboxy-4-methyl-5-oxohept-2-enoyl-CoA + H2O => (3R)-7-carboxy-3-hydroxy-4-methyl-5-oxoheptanoyl-CoA (EC 4.2.1.119)
   no enzyme is linked to this step in the database
20. (3R)-7-carboxy-3-hydroxy-4-methyl-5-oxoheptanoyl-CoA + NAD+ => 7-carboxy-4-methyl-3,5-dioxoheptanoyl-CoA + NADH + H+ (EC 1.1.1.35)
   no enzyme is linked to this step in the database
21. 7-carboxy-4-methyl-3,5-dioxoheptanoyl-CoA + coenzyme A => 5-carboxy-2-methyl-3-oxopentanoyl-CoA + acetyl-CoA (EC 2.3.1.16)
   no enzyme is linked to this step in the database
22. 5-carboxy-2-methyl-3-oxopentanoyl-CoA + coenzyme A => succinyl-CoA + propanoyl-CoA (EC 2.3.1.-)
   no enzyme is linked to this step in the database
23. (2Z,4Z)-2-hydroxyhexa-2,4-dienoate + H2O => (S)-4-hydroxy-2-oxohexanoate (EC 4.2.1.132)
   enzyme: 2-hydroxyhexa-2,4-dienoate hydratase [Rhodococcus jostii], encoded by hsaE (Q0S817)
   enzyme: 2-hydroxyhexa-2,4-dienoate hydratase [Comamonas testosteroni], encoded by tesE (Q83VZ5)
   enzyme: 2-hydroxyhexa-2,4-dienoate hydratase [Mycobacterium tuberculosis], encoded by hsaE (I6XHH5)
   follows step 6
24. (S)-4-hydroxy-2-oxohexanoate <=> pyruvate + 1-propanal (EC 4.1.3.43)
   enzyme: 4-hydroxy-2-oxohexanoate aldolase [Mycobacterium tuberculosis], encoded by hsaF (Rv3534c); cofactors: Mn2+
   enzyme: 4-hydroxy-2-oxohexanoate aldolase [Comamonas testosteroni], encoded by tesG (Q83VZ3)
   enzyme: 4-hydroxy-2-oxohexanoate aldolase [Rhodococcus jostii], encoded by hsaF (RHA1_ro04535)
25. 1-propanal + coenzyme A + NAD+ <=> propanoyl-CoA + NADH + H+ (EC 1.2.1.87)
   enzyme: CoA-dependent propionaldehyde dehydrogenase [Salmonella enterica], encoded by pduP (STM2051)
   enzyme: propanal dehydrogenase [Rhodococcus jostii], encoded by hsaG (RHA1_ro04534)
   enzyme: propanal dehydrogenase [Mycobacterium tuberculosis], encoded by hsaG (Rv3535c)
   enzyme: propanal dehydrogenase [Comamonas testosteroni], encoded by tesF (Q83VZ4)
   enzyme: propanal dehydrogenase, gene not recorded (protein acetaldehyde dehydrogenase)

Genes (27): kstD1, kstD, tesH, kshA, ORF17, hsaA, hsaC, tesB, tesD, hsaD, FAA2, fadD3, ipdF, fadE30, ipdC, echA20, ipdB, ipdA, fadA6, fadE32, hsaE, tesE, hsaF, tesG, pduP, hsaG, tesF

Pathway name: androstenedione degradation I (aerobic)

Identifier: PWY-6944
Pathway class: Androstenedione Degradation
Part of: superpathway of cholesterol degradation I (cholesterol oxidase); superpathway of testosterone and androsterone degradation; superpathway of cholesterol degradation II (cholesterol dehydrogenase)
Expected taxonomic range: Bacteria
